# fast skeletal myosin light chain 2
KEGG ortholog K12758
Symbol: MYLPF

Pathways:
Focal adhesion (map04510)
Adherens junction (map04520)
Leukocyte transendothelial migration (map04670)
Regulation of actin cytoskeleton (map04810)
Motor proteins (map04814)
Cytoskeleton in muscle cells (map04820)
Shigellosis (map05131)
Salmonella infection (map05132)

Diseases:
Distal arthrogryposis (H00811)

Functional classification:
KEGG Orthology (KO) > Brite Hierarchies > Protein families: signaling and cellular processes > Cytoskeleton proteins
KEGG Orthology (KO) > Brite Hierarchies > Protein families: signaling and cellular processes > Exosome
Cytoskeleton proteins > Eukaryotic cytoskeleton proteins > Actin filaments / Microfilaments > Actin-binding proteins > Myosins
Exosome > Exosomal proteins > Exosomal proteins of hepatic cells

Genes in model organisms:
Homo sapiens (human): MYL11
Mus musculus (house mouse): Mylpf
Rattus norvegicus (rat): Myl11
Danio rerio (zebrafish): mylpfa, mylpfb

References:
Sachdev S et al. Human fast skeletal myosin light chain 2 cDNA: isolation, tissue specific expression of the single copy gene, comparative sequence analysis of isoforms and evolutionary relationships. DNA Seq 14:339-50 (2003) doi:10.1080/1042517031000154952
